EC 1.14.13.137: indole-2-monooxygenase (BRENDA)
Reaction: indole + NAD(P)H + H+ + O2 = indolin-2-one + NAD(P)+ + H2O
Class: Oxidoreductases > Acting on paired donors, with incorporation or reduction of molecular oxygen > With NADH or NADPH as one donor, and incorporation of one atom of oxygen into the other donor
Synonyms: BX2